Automatic matches of the figure's words to Homo sapiens gene names (unchecked): GNAT2, COX7B, GNAZ, GNAT3, COX5B, COX17, COX6B2, COX4I1, GNAT1, COX7A2, COX8A, COX10, COX11, COX15, COX7B2, COX8C, COX4I2, COX5A, GNAI1, GNAI3, GNAO1, COX6B1, COX7A1, GNAI2, COX6A2, AP1S2, COX6A1

Caption: Outline of the potential mechanism of sEH inhibition-stabilized EETs in blocking NSAID-induced GI ulcers.
Paper: Epoxy-Oxylipins and Soluble Epoxide Hydrolase Metabolic Pathway as Targets for NSAID-Induced Gastroenteropathy and Inflammation-Associated Carcinogenesis. Ryan D. Jones, et al. Front Pharmacol. 2019;10:731. PMC6603234, F2
Pathway figure: Outline of the potential mechanism of sEH inhibition-stabilized EETs in blocking NSAID-induced GI ulcers
